glutaryl-CoA dehydrogenase (non-decarboxylating)
KEGG ortholog K16173
Symbol: acd
EC: 1.3.99.32

Reactions catalysed
- Glutaryl-CoA + Acceptor <=> Glutaconyl-1-CoA + Reduced acceptor (R05579)

Pathways
- Benzoate degradation (map00362)
- Metabolic pathways (map01100)
- Microbial metabolism in diverse environments (map01120)

Functional classification
- Enzymes > 1. Oxidoreductases > 1.3  Acting on the CH-CH group of donors > 1.3.99  With unknown physiological acceptors > 1.3.99.32  glutaryl-CoA dehydrogenase (acceptor)

Cross-references
- COG: COG1960

References
- Wischgoll S et al. Decarboxylating and nondecarboxylating glutaryl-coenzyme A dehydrogenases in the aromatic metabolism of obligately anaerobic bacteria. J Bacteriol 191:4401-9 (2009) doi:10.1128/JB.00205-09
